Gliotoxin
KEGG compound C10595

Properties:
  Formula: C13H14N2O4S2
  Exact mass: 326.0395
  Mol weight: 326.40

Classification:
  Natural toxins > Fungal toxins > Mycotoxins > Others

Cross-references:
  CAS: 67-99-2
  PubChem: 12778
  KNApSAcK: C00002340
  NIKKAJI: J9.768C
